RILP (Homo sapiens): relations recorded in Comparative Toxicogenomics Database

RILP is affected by 2-palmitoylglycerol [PMID 37199045]; 8-Br-cAMP [PMID 22079614]; FR900359 [PMID 37730182]; N-methyl-4-phenylpyridinium [PMID 24810058]; aflatoxin B1 [PMID 22100608]; aristolochic acid A [PMID 33212167]; benzene-1,2,4-triol [PMID 24530881]; benzo[a]pyrene [PMID 27901495]; butanal [PMID 26079696]; cisplatin [PMID 27392435]; copper(II) sulfate [PMID 19549813]; diazinon [PMID 22964155]; entinostat [PMID 27188386]; paracetamol [PMID 26690555]; propanal [PMID 26079696]; silicon dioxide [PMID 25895662]; triclosan [PMID 30510588]; tris(2-butoxyethyl) phosphate [PMID 29024780]; urethane [PMID 28818685]; valproic acid [PMID 29154799].